Tricarboxylic acid cycle in Xanthomonas oryzae pv. oryzae (strain PXO99A)

Class: Carbohydrate metabolism

Sub-pathway: succinate from succinyl-CoA (ligase route)
Step 1 of 1: Succinate--CoA ligase [ADP-forming] subunit beta, gene sucC (PXO_04879), UniProt B2ST87, EC 6.2.1.5
  succinyl-CoA + ADP + phosphate => succinate + ATP + CoA [RHEA:17661]
  succinyl-CoA + GDP + phosphate => GTP + succinate + CoA [RHEA:22120]
  Cofactors: Mg(2+)
  Function: Succinyl-CoA synthetase functions in the citric acid cycle (TCA), coupling the hydrolysis of succinyl-CoA to the synthesis of either ATP or GTP and thus represents the only step of substrate-level phosphorylation in the TCA. The beta subunit provides nucleotide specificity of the enzyme and binds the substrate succinate, while the binding sites for coenzyme A and phosphate are found in the alpha subunit.
  Evidence for the pathway: by sequence model
